Organism: Escherichia coli (strain ATCC 8739 / DSM 1576 / NBRC 3972 / NCIMB 8545 / WDCM 00012 / Crooks)

Sub-pathway: D-glyceraldehyde 3-phosphate and acetaldehyde from 2-deoxy-alpha-D-ribose 1-phosphate
Step 1 of 2: Phosphopentomutase, gene deoB (EcolC_3673), UniProt B1IS36, EC 5.4.2.7
  2-deoxy-alpha-D-ribose 1-phosphate = 2-deoxy-D-ribose 5-phosphate [RHEA:27658]
  alpha-D-ribose 1-phosphate = D-ribose 5-phosphate [RHEA:18793]
  Cofactors: Mn(2+)
  Location: Cytoplasm
  Function: Isomerase that catalyzes the conversion of deoxy-ribose 1-phosphate (dRib-1-P) and ribose 1-phosphate (Rib-1-P) to deoxy-ribose 5-phosphate (dRib-5-P) and ribose 5-phosphate (Rib-5-P), respectively.
  Evidence for the pathway: by sequence model
Step 2 of 2: Deoxyribose-phosphate aldolase, gene deoC (EcolC_3675), UniProt B1IS38, EC 4.1.2.4
  2-deoxy-D-ribose 5-phosphate = D-glyceraldehyde 3-phosphate + acetaldehyde [RHEA:12821]
  Location: Cytoplasm
  Function: Catalyzes a reversible aldol reaction between acetaldehyde and D-glyceraldehyde 3-phosphate to generate 2-deoxy-D-ribose 5-phosphate.
  Evidence for the pathway: by sequence model

Pathway: 2-deoxy-D-ribose 1-phosphate degradation (carbohydrate degradation) in Escherichia coli (strain ATCC 8739 / DSM 1576 / NBRC 3972 / NCIMB 8545 / WDCM 00012 / Crooks).
